SLC28A2 (Homo sapiens): relations recorded in Comparative Toxicogenomics Database

SLC28A2 is affected by Arsenic [PMID 25304211]; Resveratrol [PMID 23557933]; aflatoxin B1 [PMID 27153756]; benzo[a]pyrene [PMID 27901495, 32234424]; carbamazepine [PMID 25979313]; paracetamol [PMID 29067470]; valproic acid [PMID 28001369].